Reaction: UDP (MNXM1102128) + beta-D-galactosyl-(1<->1)-sphing-4-enine (MNXM730888) = UDP-alpha-D-galactose (MNXM1104754) + sphing-4-enine (MNXM1364420)
Mass and charge balanced.

The same reaction in each source database:
- BiGG: H+ + UDP C9H11N2O12P2 + Psychosine(1+); Galactosylsphingosine = UDPgalactose + Sphingosine cytosol

Names: UDP-Alpha-D-Galactose:Sphingosine 1-Beta-Galactosyltransferase

Source identifiers: BiGG HMR_0912
MetaNetX MNXR197829
